Curated chemical-gene interactions, Comparative Toxicogenomics Database
Organism: organism not stated

The compound binds to protein:
- APP (PMID 15134570)

Compound: Acridine Orange (MeSH D000165)
